Reaction: diphosphate (MNXM11) + Alanyl-[acyl-carrier protein] (MNXM166922) + AMP (MNXM728294) = ATP (MNXM3) + alanine (MNXM733981) + acyl carrier protein
Not balanced or not checked.

The same reaction in each source database:
- SABIO-RK: ATP + Holo-[acyl-carrier protein] + Alanine = Diphosphate + AMP + Alanyl-[acyl-carrier protein]

Names: amino acid--[acyl-carrier-protein] ligase
EC numbers: 6.2.1.n2 (amino acid--[acyl-carrier-protein] ligase)
Source identifiers: SABIO-RK 13185
MetaNetX MNXR131822
